MNXR165790: 1-alkenylglycerophosphoethanolamine O-acyltransferase

Reaction: a 1-O-(1Z-alkenyl)-sn-glycero-3-phosphoethanolamine + an acyl-CoA = a 1-O-(1Z-alkenyl)-2-acyl-sn-glycero-3-phosphoethanolamine + CoA
Not balanced or not checked.
Compounds:
- a 1-O-(1Z-alkenyl)-sn-glycero-3-phosphoethanolamine (MNXM1107282; chebi:77288), C7H15NO6P*, charge 0, SMILES [*]/C=C\OC[C@@H](O)COP(=O)([O-])OCC[NH3+]
- an acyl-CoA (MNXM729257; chebi:58342), C22H31N7O17P3S*, charge -4, SMILES [*]C(=O)SCCNC(=O)CCNC(=O)[C@H](O)C(C)(C)COP(=O)([O-])OP(=O)([O-])OC[C@H]1O[C@@H](N2C=NC3=C2N=CN=C3N)[C@H](O)[C@@H]1OP(=O)([O-])[O-]
- a 1-O-(1Z-alkenyl)-2-acyl-sn-glycero-3-phosphoethanolamine (MNXM1516; chebi:77290), C8H14NO7P*2, charge 0, SMILES [*]/C=C\OC[C@H](COP(=O)([O-])OCC[NH3+])OC([*])=O
- CoA (MNXM727276; chebi:57287), C21H32N7O16P3S, charge -4, SMILES CC(C)(COP(=O)([O-])OP(=O)([O-])OC[C@H]1O[C@@H](N2C=NC3=C2N=CN=C3N)[C@H](O)[C@@H]1OP(=O)([O-])[O-])[C@@H](O)C(=O)NCCC(=O)NCCS
EC numbers: 2.3.1.121 (1-alkenylglycerophosphoethanolamine O-acyltransferase)

The same reaction in each source database:
- Rhea 16245: a 1-O-(1Z-alkenyl)-sn-glycero-3-phosphoethanolamine + an acyl-CoA = a 1-O-(1Z-alkenyl)-2-acyl-sn-glycero-3-phosphoethanolamine + CoA
